Pathway figure: Proposed disease model of LMNA-DCM
Paper: Activation of PDGF Pathway Links LMNA Mutation to Dilated Cardiomyopathy. Jaecheol Lee, et al. Nature. 2019 Aug;572(7769):335-340. PMC6779479, F12
Text mining of the figure suggests these Homo sapiens genes: LMNA, RYR2, CAMK2D

Caption: We recruited a large family cohort with DCM and generated patient-specific induced pluripotent stem cells (iPSCs) from several patients (n=5) and healthy individuals (n=2). We next utilized gene-edited isogenic iPSC lines (n=4) and patient heart tissues to address the intriguing question why patients with LMNA-DCM have increased manifestation of cardiac arrhythmias. The electrophysiological studies of mutant iPSC-derived cardiomyocytes (iPSC-CMs) demonstrated that LMNA mutation was the cause of increased arrhythmogenicity in LMNA-mutant iPSC-CMs. We also found that the LMNA mutation caused haploinsufficiency in LMNA, which led to abnormal calcium homeostasis in mutant iPSC-CMs through up-regulation of calcium handling genes. Whole transcriptome profiling (RNA-seq) further demonstrated an abnormal activation of PDGF pathway in mutant iPSC-CMs. The inhibition of PDGF signal pathway by treatment of siRNA or FDA-approved drugs such as sunitinib and crenolanib could rescue the arrhythmic phenotype of LMNA-mutant iPSC-CMs. Cross-analysis of various ChIP-seq, ATAC-seq, and RNA-seq revealed a possible underlying mechanism that haploinsufficiency of LMNA could disrupt global chromatin conformation, resulting in abnormal gene expression of mutant iPSC-CMs. These findings were further corroborated by studies in cardiac tissues from healthy and LMNA-DCM patients, thus validating a novel mechanism of LMNA-DCM pathogenesis both in vitro and in vivo.
